Delta-Notch signaling pathway
Gallus gallus pathway, WikiPathways WP827
This pathway was inferred from Homo sapiens pathway WP61(r20805)] with a 75% conversion rate.
Classified as: Notch signaling pathway

There are 4 Notch receptors in humans (Notch 1-4) that bind to a family of 5 ligands (Jagged 1 and 2 and Delta-like 1-3). The Notch receptors are expressed on the cell surface as heterodimeric proteins and their ligands are also membrane-bound. Signaling through the Notch receptors is triggered by ligand-binding that induces cleavage of the extracellular domain by an ADAM family metalloprotease followed by a cleavage within the transmembrane domain by gamma secretase complex. The second cleavage leads to translocation of the cytosolic domain of Notch receptors into the nucleus. Notch proteins are important in lineage specification and stem cell maintenance. Aberrant Notch signaling has been linked to a number of malignancies including leukemias, lymphomas and carcinomas of the breast, skin, lung, cervix and kidneys.

Source: NetPath http://www.netpath.org/pathways?path_id=NetPath_3

NetPath 3; cellmap:3 - Delta-Notch Signaling Pathway.This cancer signaling pathway is available at Cancer Cell Map (http://cancer.cellmap.org) and NetPath (http://www.netpath.org) and is part of a collaborative project between the Computational Biology Center at Memorial Sloan-Kettering Cancer Center (http://cbio.mskcc.org), PandeyLab at Johns Hopkins University (http://pandeylab.igm.jhmi.edu) and Institute of Bioinformatics (http://www.ibioinformatics.org).  If you use this pathway, you must cite the Cancer Cell Map and NetPath websites until the pathway is published.

http://cancer.cellmap.org, http://www.netpath.org

Interactions:
- DLL1 -> DLL1 (dashed line)
- DLL1 -> NOTCH1
- NOTCH1 is linked to NOTCH3
- NOTCH1 -> MAML1
- NOTCH1 -> RBPJ
- NOTCH1 -> FBXW7
- NOTCH3 -> SNW1
- SNW1 -> NCOR2
- SNW1 -> NCOR1
- NCOR2 -> NCOR2 (dashed line)
- NCOR1 -> NCOR1 (dashed line)
- RBPJ -> FHL1
- FHL1 -> HIVEP3
- FHL1 -> RING1
- FBXW7 -> SKP1A
- SKP1A -> HES1 (HES4)
- HES1 (HES4) is linked to D
- HES1 (HES4) is linked to HES1 (HES4)
- HES1 (HES4) -> HES6
- HES1 (HES4) -> HEY2
- NOTCH2 -> NOTCH2 (dashed line)
- NOTCH2 is linked to NOTCH2
- NOTCH4 -> NOTCH4 (dashed line)
- NOTCH3 -> NOTCH3 (dashed line)
- NOTCH1 -> NUMBL
- NOTCH1 -> ITCH
- NUMBL -> ITCH
- APP -> NUMBL
- APP -> NUMB
- NUMB -> ITCH
- CNTN1 is linked to ADAM17
- NOTCH1 -> NOTCH1 (dashed line)
- NOTCH1 is linked to ICD
- NOTCH1 -> DTX1
- ICD is linked to ICD
- DTX1 -> DTX1 (dashed line)
- DTX1 -> EP300
- EP300 is linked to CDK2
- CDK2 -> ASCL1
- CUL1 -> FBXW7
- SMAD1 -> EP300
- EP300 is linked to RBPJ
- EP300 -> NCOR2
- LEF1 is linked to DTX1
- LEF1 -> CDK2
- D -> JUN
- MAPK1 (MAPK3) -> TCF3
- TCF3 -> SKP2
- MAPK3 -> TCF3
- HEY1 -> ZFPM1
- RCJMB04_31l21 (CIR1) is linked to RCJMB04_31l21 (CIR1)
- RCJMB04_31l21 (CIR1) -> HDAC2
- JAK2 -> STAT3
- NOV (CCN3) -> NOTCH1
- EGFR is linked to D
- MFNG -> NOTCH2
- MFNG is linked to LFNG
- GSK3B (GSK3A) -> NOTCH2
- ICD is linked to NOTCH2
- SMAD4 -> SMAD3
- RELA -> RELA (dashed line)
- RELA -> NCOR2
- ICD is linked to NOTCH4
- ICD is linked to NOTCH1
- ICD is linked to NOTCH3
- HES5 (HES5A) -> JAK2
- TP53 -> HES1 (HES4)
- SIN3A -> HEY2
- Translocation -> Translocation (dashed line)

Also drawn, without a connecting line: APH1A (APH1B); APH1B; PIK3R1; PIK3R2; NCSTN; SKP1A; RBX1

Genes and proteins (77): NOTCH1, NOTCH2, DLL1, DLL4, JAG1, JAG2, PSEN1, PSEN2, APH1B, PSENEN, NCSTN, ADAM10, ADAM17, GSK3A, NUMB, ITCH, APP, PIK3R1, PIK3R2, AKT1, FURIN, CNTN1, CCN3, DTX1, ASCL1, EP300, TP53, LFNG, MFNG, POFUT1, FBXW7, HEY1, MAML2, MAML3, MAML1, SNW1, NCOR2, NCOR1, HDAC1, CIR1, SAP30, HDAC2, SIN3A, HES4, STAT3, JAK2, RELA, NFKBIA, HEY2, TLE1, SMAD3, SMAD4, YY2, CDK2, LEF1, MEF2C, CUL1, SKP2, RBX1, TCF3, MAPK3, WDR12, KAT2B, FHL1, HIVEP3, SPEN, SMAD1, HES6, ZFPM1, CNTFR, CNTF, HES5A, LCK, JUN, RBPJ, EGF, EGFR

Diagram labels: Accession Number: NetPath 3; cellmap:3; Receptor; Ligand; Molecule in the pathway; GO->PM; PM->CY; Proteins in a complex interaction; Gamma secretase complex; PM->NU; Enzyme complex; Molecular association; (Protein-protein interaction); Reactioin through unknown mechanisms/molecules; CY->NU; Autophosphorylation; NU->CY; Acetylation; Deacetylation; Glycosylation; Methylation; Demethylation; Palmitoylation; Phosphorylation; Dephosphorylation; Proteolytic Cleavage; Sumoylation; Desumoylation; ICD; Ubiquitination; Deubiquitination; Activation; Inhibition; Recruitment; Control; Cytoplasm; Extracellular; Endosome; Endoplasmic reticulum; Golgi apparatus; Mitochondrion; Nucleus; Plasma membrane; -- ICD; Intracellular Domain